Organism: Herpetosiphon aurantiacus ATCC 23779
Source: RegPrecise 3
Regulator type: RNA regulatory element
Size: 13 genes in 4 operons
Method: comparative genomics reconstruction; positions are relative to the first gene's start codon

Regulated operons:
- metY-Haur_0928-metX. Element: ACTCATCCAGAGGGG... at -256 (score 74). Genes: metY (Haur_0927): O-acetylhomoserine sulfhydrylase (EC 2.5.1.49) / O-succinylhomoserine sulfhydrylase (EC 2.5.1.48); Haur_0928: hypothetical protein; metX (Haur_0929): Homoserine O-acetyltransferase (EC 2.3.1.31).
- mtnA-Haur_2350-adk-ahcY-metK. Element: TCTCATCGAGATGGG... at -137 (score 88.2). Genes: mtnA (Haur_2349): Methylthioribose-1-phosphate isomerase (EC 5.3.1.23); Haur_2350: hypothetical protein; adk (Haur_2351): putative Adenosine kinase (EC 2.7.1.20); ahcY (Haur_2352): Adenosylhomocysteinase (EC 3.3.1.1); metK (Haur_2353): S-adenosylmethionine synthetase (EC 2.5.1.6).
- metH. Element: CCTCATCACGAGGAG... at -203 (score 68.9). Genes: metH (Haur_2544): 5-methyltetrahydrofolate--homocysteine methyltransferase (EC 2.1.1.13).
- cysH-sat-cysC-cysI. Element: GCACTCATCCAGAGG... at -181 (score 73.4). Genes: cysH (Haur_1749): Phosphoadenylyl-sulfate reductase [thioredoxin] (EC 1.8.4.8) / Adenylyl-sulfate reductase [thioredoxin] (EC 1.8.4.10); sat (Haur_1748): Sulfate adenylyltransferase, dissimilatory-type (EC 2.7.7.4); cysC (Haur_1747): Adenylylsulfate kinase (EC 2.7.1.25); cysI (Haur_1746): Ferredoxin--sulfite reductase, bacillial type (EC 1.8.7.1).

Regulon: SAM regulon
Biological process: Methionine biosynthesis
Effector: S-adenosylmethionine
Regulator family: RF00162
Regulog: SAM - Chloroflexia
